Organism: Streptomyces clavuligerus

Member: Glutamate N-acetyltransferase Oat2, gene oat2, UniProt P0DJQ5, EC 2.3.1.35
  N(2)-acetyl-L-ornithine + L-glutamate = N-acetyl-L-glutamate + L-ornithine [RHEA:15349] PMID:11985581
  Location: Cytoplasm

Sub-pathway: clavulanate from D-glyceraldehyde 3-phosphate and L-arginine
Step 2 of 8: Carboxyethyl-arginine beta-lactam-synthase, gene bls, UniProt P0DJQ7, EC 6.3.3.4
  N(2)-(2-carboxyethyl)-L-arginine + ATP = deoxyamidinoproclavaminate + AMP + diphosphate + H(+) [RHEA:23620]
  Cofactors: Mg(2+)
Step 3 of 8: Clavaminate synthase 1, gene cs1, UniProt Q05581, EC 1.14.11.21
  deoxyamidinoproclavaminate + 2-oxoglutarate + O2 = amidinoproclavaminate + succinate + CO2 [RHEA:20021]
  proclavaminate + 2-oxoglutarate + O2 = dihydroclavaminate + succinate + CO2 + H2O [RHEA:12773]
  dihydroclavaminate + 2-oxoglutarate + O2 = clavaminate + succinate + CO2 + H2O [RHEA:19785]
  Cofactors: Fe(2+)
Step 3 of 8: Clavaminate synthase 2, gene cs2, UniProt Q05582, EC 1.14.11.21
  deoxyamidinoproclavaminate + 2-oxoglutarate + O2 = amidinoproclavaminate + succinate + CO2 [RHEA:20021]
  proclavaminate + 2-oxoglutarate + O2 = dihydroclavaminate + succinate + CO2 + H2O [RHEA:12773]
  dihydroclavaminate + 2-oxoglutarate + O2 = clavaminate + succinate + CO2 + H2O [RHEA:19785]
  Cofactors: Fe(2+)
Step 4 of 8: Proclavaminate amidinohydrolase, gene pah, UniProt P0DJQ3, EC 3.5.3.22
  amidinoproclavaminate + H2O = proclavaminate + urea [RHEA:17001] PMID:12020346
  Cofactors: Mn(2+)
  Evidence for the pathway: curator inference (PMID:12020346)
Step 5 of 8: Clavaminate synthase 1, gene cs1, UniProt Q05581, EC 1.14.11.21
  deoxyamidinoproclavaminate + 2-oxoglutarate + O2 = amidinoproclavaminate + succinate + CO2 [RHEA:20021]
  proclavaminate + 2-oxoglutarate + O2 = dihydroclavaminate + succinate + CO2 + H2O [RHEA:12773]
  dihydroclavaminate + 2-oxoglutarate + O2 = clavaminate + succinate + CO2 + H2O [RHEA:19785]
  Cofactors: Fe(2+)
Step 5 of 8: Clavaminate synthase 2, gene cs2, UniProt Q05582, EC 1.14.11.21
  deoxyamidinoproclavaminate + 2-oxoglutarate + O2 = amidinoproclavaminate + succinate + CO2 [RHEA:20021]
  proclavaminate + 2-oxoglutarate + O2 = dihydroclavaminate + succinate + CO2 + H2O [RHEA:12773]
  dihydroclavaminate + 2-oxoglutarate + O2 = clavaminate + succinate + CO2 + H2O [RHEA:19785]
  Cofactors: Fe(2+)
Step 6 of 8: Clavaminate synthase 1, gene cs1, UniProt Q05581, EC 1.14.11.21
  deoxyamidinoproclavaminate + 2-oxoglutarate + O2 = amidinoproclavaminate + succinate + CO2 [RHEA:20021]
  proclavaminate + 2-oxoglutarate + O2 = dihydroclavaminate + succinate + CO2 + H2O [RHEA:12773]
  dihydroclavaminate + 2-oxoglutarate + O2 = clavaminate + succinate + CO2 + H2O [RHEA:19785]
  Cofactors: Fe(2+)
Step 6 of 8: Clavaminate synthase 2, gene cs2, UniProt Q05582, EC 1.14.11.21
  deoxyamidinoproclavaminate + 2-oxoglutarate + O2 = amidinoproclavaminate + succinate + CO2 [RHEA:20021]
  proclavaminate + 2-oxoglutarate + O2 = dihydroclavaminate + succinate + CO2 + H2O [RHEA:12773]
  dihydroclavaminate + 2-oxoglutarate + O2 = clavaminate + succinate + CO2 + H2O [RHEA:19785]
  Cofactors: Fe(2+)

Pathway: clavulanate biosynthesis (antibiotic biosynthesis) in Streptomyces clavuligerus.
